Proposed model of VacA effects on Cx43 and autophagy, followed by apoptosis
Helicobacter pylori VacA induces apoptosis by accumulation of connexin 43 in autophagic vesicles via a Rac1/ERK-dependent pathway. K Yahiro, et al. Cell Death Discov. 2015;1:15035. PMC4979424, Figure 8

Proposed model of VacA effects on Cx43 and autophagy, followed by apoptosis. After VacA was translocated into cells via a lipid raft-dependent pathway, toxin channel activity is proposed to cause dysregulated GSH metabolism and activation of Rac1, followed by ERK phosphorylation (①–④). These signaling events promote Cx43 endocytosis. Cx43 enters endosome and pre-autophagy pathways as determined by the presence of several vesicle marker proteins (e.g., LC3, Atg16L1, EEA1 and LAMP1) (⑤–⑧). Cx43 accumulated in cytoplasmic compartments and colocalized with autophagosomal marker LC3 and VacA. The cytoplasmic compartments were predominantly localized in the Tx-insoluble fraction, suggesting its localization in cholesterol-rich DRMs (⑨–⑩). In contrast, LRP1-dependent endocytosis of VacA caused ROS-dependent autophagy and apoptosis (I–IV). These compartments were localized to the Tx-soluble fraction.

Automatic matches of the figure's words to Homo sapiens gene names (unchecked): LRP1, RAC1, EEA1, ATG16L1, LAMP1
